XB-ART-57227: Rare heterozygous GDF6 variants in patients with renal anomalies. PMID:32737436
Organism: Xenopus laevis
Type: Gene Ontology causal activity model

Activities:
1. receptor ligand activity, enabled by gdf6.L [PMID 32737436]
   part of: BMP signaling pathway [PMID 32737436]

2. BMP signaling pathway
   is causally upstream of or within pronephros development [PMID 32737436]

Gene products: gdf6.L